Organism: Homo sapiens
Source: UniProt tissue, tissue

Members (4):
CLCA2, COL8A1, COL8A2, PDGFD

Category: Arterioles